MNXR205352: reaction in the MetaNetX namespace

Reaction: 3-oxo-(13Z)-eicosenoyl-CoA (MNXM1101933) + CO2 (MNXM13) + CoA (MNXM727276) = malonyl-CoA (MNXM1106093) + (11E)-octadecenoyl-CoA (MNXM145645) + H(+) (MNXM1)
Mass and charge balanced.
Compounds:
- 3-oxo-(13Z)-eicosenoyl-CoA (MNXM1101933; chebi:76559), C41H66N7O18P3S, charge -4, SMILES CCCCCC/C=C\CCCCCCCCCC(=O)CC(=O)SCCNC(=O)CCNC(=O)[C@H](O)C(C)(C)COP(=O)([O-])OP(=O)([O-])OC[C@H]1O[C@@H](N2C=NC3=C2N=CN=C3N)[C@H](O)[C@@H]1OP(=O)([O-])[O-]
- CO2 (MNXM13; chebi:16526), CO2, charge 0, SMILES O=C=O
- CoA (MNXM727276; chebi:57287), C21H32N7O16P3S, charge -4, SMILES CC(C)(COP(=O)([O-])OP(=O)([O-])OC[C@H]1O[C@@H](N2C=NC3=C2N=CN=C3N)[C@H](O)[C@@H]1OP(=O)([O-])[O-])[C@@H](O)C(=O)NCCC(=O)NCCS
- malonyl-CoA (MNXM1106093; chebi:57384), C24H33N7O19P3S, charge -5, SMILES CC(C)(COP(=O)([O-])OP(=O)([O-])OC[C@H]1O[C@@H](N2C=NC3=C2N=CN=C3N)[C@H](O)[C@@H]1OP(=O)([O-])[O-])[C@@H](O)C(=O)NCCC(=O)NCCSC(=O)CC(=O)[O-]
- (11E)-octadecenoyl-CoA (MNXM145645; chebi:74296), C39H64N7O17P3S, charge -4, SMILES CCCCCC/C=C/CCCCCCCCCC(=O)SCCNC(=O)CCNC(=O)[C@H](O)C(C)(C)COP(=O)([O-])OP(=O)([O-])OC[C@H]1O[C@@H](N2C=NC3=C2N=CN=C3N)[C@H](O)[C@@H]1OP(=O)([O-])[O-]
- H(+) (MNXM1; mnx:PROTON), H, charge 1, SMILES [H+]

The same reaction in each source database:
- VMH HMR_2342: h + Malonyl-CoA + vaccenyl coenzyme A => Carbon dioxide + Coenzyme A + 3-Oxo-13-Cis-Eicosenoyl Coenzyme A
